Slippery Signaling: Palmitoylation-dependent Control of Neuronal Kinase Localization and Activity
Slippery Signaling: Palmitoylation-dependent Control of Neuronal Kinase Localization and Activity. Audrey Montersino, et al. Mol Membr Biol. ;32(5-8):179-188. PMC5002227, Figure 3

Palmitoylation is essential for DLK's ability to convey retrograde injury signals following distal axonal injury. At the cellular level, palmitoylation targets DLK to trafficking vesicles where DLK forms complexes with its direct substrate MKK4. These complexes also contain the scaffold protein JIP3, which binds dynein/dynactin retrograde motor proteins, and may also involve the downstream palmitoyl-kinase JNK3, which is heavily implicated in axonal retrograde signaling. In addition to this role in DLK localization, palmitoylation is necessary for DLK's ability to activate the JNK pathway. This additional ‘security feature’ ensures that depalmitoylated DLK does not inappropriately phosphorylate cytosolic MKKs.

Candidate Homo sapiens genes, from OCR of the figure and alias matching: MAP2K4, MAPK8IP3, MAPK10, MAP3K12
